estrogen-alt
Metabolism Regulation Maps. Organism: Homo sapiens.

Reactions and influences:
- EP2 [PLASMA MEMBRANE] + prostaglanine E2 [EXTRACELLULAR SPACE] => EP2:prostaglanine E2 [PLASMA MEMBRANE]
- EP2:prostaglanine E2 [PLASMA MEMBRANE] + Gsα:Gsβ:Gsγ [PLASMA MEMBRANE] => EP2:prostaglanine E2:Gsα:Gsβ:Gsγ [PLASMA MEMBRANE]
- EP2:prostaglanine E2:Gsα:Gsβ:Gsγ [PLASMA MEMBRANE] => Gsγ:Gsβ:EP2:prostaglanine E2 [PLASMA MEMBRANE] + Gsα [PLASMA MEMBRANE]
- ADCY {inactive} [PLASMA MEMBRANE] => ADCY {active} [PLASMA MEMBRANE] (stimulated by Gsα [PLASMA MEMBRANE])
- ATP [CYTOPLASM] => PPi [CYTOPLASM] + cAMP [CYTOPLASM] (catalysed by ADCY {active} [PLASMA MEMBRANE])
- PKA cat:PKA reg [CYTOPLASM] + cAMP [CYTOPLASM] => PKA cat:PKA reg {cAMP} [CYTOPLASM]
- PKA cat:PKA reg {cAMP} [CYTOPLASM] => PKA reg {cAMP} [CYTOPLASM] + PKA cat [CYTOPLASM]
- PKA cat [CYTOPLASM] => PKA cat [NUCLEUS]
- CREB [NUCLEUS] + ATP [NUCLEUS] => CREB {P} [NUCLEUS] + ADP [NUCLEUS] (catalysed by PKA cat [NUCLEUS])
- CRTRC2 [NUCLEUS] + CREB {P} [NUCLEUS] => CRTRC2:CREB {P} [NUCLEUS]
- (synthesis) => StAR mRNA [NUCLEUS] (requires StAR gene [NUCLEUS]; stimulated by CRTRC2:CREB {P} [NUCLEUS])
- StAR mRNA [NUCLEUS] => StAR mRNA [CYTOPLASM]
- (synthesis) => StAR [CYTOPLASM] (requires StAR mRNA [CYTOPLASM])
- cholesterol [CYTOPLASM] => cholesterol [MITOCHONDRIA] (stimulated by StAR [CYTOPLASM])
- cholesterol [MITOCHONDRIA] => pregnenolone [MITOCHONDRIA] (catalysed by P450scc [MITOCHONDRIA])

Genes: CREB1

Small molecules and drugs: prostaglanine E2, cholesterol, ATP, PPi, cAMP, pregnenolone, ADP